Phospholipid metabolism in Shewanella baltica (strain OS223)

Class: Lipid metabolism

Member: Phosphate acyltransferase, gene plsX (Sbal223_2651), UniProt B8EF23, EC 2.3.1.274
  a fatty acyl-[ACP] + phosphate = an acyl phosphate + holo-[ACP] [RHEA:42292]
  Location: Cytoplasm
  Evidence for the pathway: by sequence model
Member: Glycerol-3-phosphate acyltransferase, gene plsY (Sbal223_3164), UniProt B8EBV4, EC 2.3.1.275
  an acyl phosphate + sn-glycerol 3-phosphate = a 1-acyl-sn-glycero-3-phosphate + phosphate [RHEA:34075]
  Location: Cell inner membrane; Multi-pass membrane protein
  Function: Catalyzes the transfer of an acyl group from acyl-phosphate (acyl-PO(4)) to glycerol-3-phosphate (G3P) to form lysophosphatidic acid (LPA). This enzyme utilizes acyl-phosphate as fatty acyl donor, but not acyl-CoA or acyl-ACP.
  Evidence for the pathway: by sequence model
